Curated chemical-gene interactions, Comparative Toxicogenomics Database
Organism: Homo sapiens

Effects on cell and tissue processes:
- [sodium arsenite affects heterocycle metabolic process] which results in decreased abundance of the compound, in Hep G2 Cells (PMID 38734222)

Compound: 3-pyridinaldehyde (MeSH C014785)
